Signalling family: RESISTIN signalling
Organism: Homo sapiens
Source: CellChatDB v2

Ligand -> receptor pairs (+ joins subunits):
- RETN -> TLR4 (secreted signaling; PMID 30809105)
- RETN -> CAP1 (secreted signaling; PMID 30809105)

Ligand-side genes: RETN (Resistin)
Receptor genes: CAP1 (Adenylyl cyclase-associated protein 1); TLR4 (Toll-like receptor 4)